Ortholog: Ras GTPase-activating protein 3
KEGG ortholog K12380
Symbol: RASA3

## Pathways
* MAPK signaling pathway - fly (map04013)
* Ras signaling pathway (map04014)

## Genes in model organisms
* Homo sapiens (human): RASA3
* Mus musculus (house mouse): Rasa3
* Drosophila melanogaster (fruit fly): RasGAP1
* Caenorhabditis elegans (nematode): gap-1
* Rattus norvegicus (rat): Rasa3
* Danio rerio (zebrafish): rasa3

## Cross-references
* GO: 0005096

## References
* Kupzig S et al. GAP1 family members constitute bifunctional Ras and Rap GTPase-activating proteins. J Biol Chem 281:9891-900 (2006) doi:10.1074/jbc.M512802200
* Gaul U et al. A putative Ras GTPase activating protein acts as a negative regulator of signaling by the Sevenless receptor tyrosine kinase. Cell 68:1007-19 (1992) PMID:1547500
